Regulation of aggrephagy via phosphorylation of SQSTM1 by CK2 (Human).
GO-CAM causal activity model. Organism: Homo sapiens.
Gene products: CSNK2A1, MAP1LC3A, SQSTM1

Activities in causal order:
1. protein serine/threonine kinase activity, enabled by CSNK2A1 [direct assay: PMID 22017874]
   input: SQSTM1 [PMID 22017874]
   part of: positive regulation of aggrephagy [PMID 22017874]
   directly positively regulates (+) step 2 (SQSTM1 ubiquitin-modified protein reader activity) [direct assay: PMID 22017874]

2. ubiquitin-modified protein reader activity, enabled by SQSTM1 [direct assay: PMID 22017874, PMID 31857589]
   occurs in: cytosol [PMID 8650207]
   part of: aggrephagy [PMID 22017874, PMID 31857589]
   directly positively regulates (+) step 3 (SQSTM1 molecular condensate scaffold activity) [direct assay: PMID 22017874, PMID 31857589]

3. molecular condensate scaffold activity, enabled by SQSTM1 [direct assay: PMID 29343546, PMID 29507397]
   occurs in: cytosol [PMID 29343546, PMID 29507397]
   part of: membraneless organelle assembly (part of aggrephagy) [PMID 29343546, PMID 29507397]
   directly positively regulates (+) step 4 (SQSTM1 protein-macromolecule adaptor activity) [direct assay: PMID 29343546, PMID 29507397]

4. protein-macromolecule adaptor activity, enabled by SQSTM1 [direct assay: PMID 37802024]
   input: MAP1LC3A [PMID 17580304]
   occurs in: autophagosome [PMID 37802024]
   part of: protein targeting to vacuole involved in autophagy (part of aggrephagy) [PMID 37802024]